3-chlorotoluene degradation II

Source: MetaCyc pathway diagram

Processes:
1. 3-chlorobenzaldehyde + NAD+ + H2O => 3-chlorobenzoate + 2 H+ + NADH
   catalysed by: XylC
2. 2 H+ + O2 + 2 a reduced ferredoxin [iron-sulfur] cluster + 3-chlorotoluene => 2 an oxidized ferredoxin [iron-sulfur] cluster + 3-chlorobenzyl alcohol + H2O
   catalysed by: XylM [membrane]
3. 3-chlorobenzyl alcohol + NAD+ => H+ + NADH + 3-chlorobenzaldehyde
   catalysed by: XylB

Identifier: PWY-6104
